Organism: Rattus norvegicus
Source: PhosphoSitePlus regulatory sites

Modified sites with a known effect (2):
- S2078 phosphorylation: PPGTVLTsALSPVLC | function: activity, induced | process: cell differentiation, altered | PMID 11577080
- S2090 phosphorylation: VLCGPNRsFLSLKHT | function: activity, induced | process: cell differentiation, altered; transcription, altered | PMID 11577080

Protein: Notch2 (notch receptor 2)
Protein type: KINASE; Kinase, protein; Membrane protein, integral; Motility/polarity/chemotaxis; Receptor, misc.
UniProt: Q9QW30
